Alprenolol
Homo sapiens, Comparative Toxicogenomics Database, MeSH D000526

Alprenolol results in increased activity of protein:
- ADRB1 (PMID 12761341)

Alprenolol results in increased phosphorylation of protein:
- ADRB1 (PMID 18787115)

Alprenolol results in decreased expression of protein:
- REN (PMID 923630)

Interactions in context:
- AG 1879 inhibits the reaction [Alprenolol promotes the reaction [[ADRB1 protein co-treated with EGFR protein] results in increased phosphorylation of MAPK1 protein]] (PMID 18787115)
- AG 1879 inhibits the reaction [Alprenolol promotes the reaction [[ADRB1 protein co-treated with EGFR protein] results in increased phosphorylation of MAPK3 protein]] (PMID 18787115)
- AG 1879 inhibits the reaction [Alprenolol promotes the reaction [ADRB1 protein results in increased phosphorylation of EGFR protein]] (PMID 18787115)
- Alprenolol binds to and results in decreased activity of ADRB1 protein (PMID 14730417)
- [Alprenolol binds to and results in decreased activity of ADRB1 protein] which results in decreased abundance of Cyclic AMP (PMID 14730417)
- Alprenolol inhibits the reaction [[CGP 12177 binds to ADRB1 protein] which results in increased abundance of Cyclic AMP] (PMID 15060759)
- Alprenolol inhibits the reaction [cyanopindolol binds to ADRB1 protein] (PMID 14730417)
- Alprenolol promotes the reaction [ADRB1 protein binds to ARRB1 protein] (PMID 18787115)
- Alprenolol promotes the reaction [ADRB1 protein binds to ARRB2 protein] (PMID 18787115)
- Alprenolol promotes the reaction [[ADRB1 protein co-treated with EGFR protein] results in increased phosphorylation of MAPK1 protein] (PMID 18787115)
- Alprenolol promotes the reaction [[ADRB1 protein co-treated with EGFR protein] results in increased phosphorylation of MAPK3 protein] (PMID 18787115)
- Alprenolol promotes the reaction [ADRB1 protein results in increased phosphorylation of and results in increased uptake of EGFR protein] (PMID 18787115)
- [Alprenolol results in increased phosphorylation of ADRB1 protein] which results in increased phosphorylation of EGFR protein (PMID 18787115)
- ARRB1 protein promotes the reaction [Alprenolol promotes the reaction [[ADRB1 protein co-treated with EGFR protein] results in increased phosphorylation of MAPK1 protein]] (PMID 18787115)
- ARRB1 protein promotes the reaction [Alprenolol promotes the reaction [[ADRB1 protein co-treated with EGFR protein] results in increased phosphorylation of MAPK3 protein]] (PMID 18787115)
- ARRB2 protein promotes the reaction [Alprenolol promotes the reaction [[ADRB1 protein co-treated with EGFR protein] results in increased phosphorylation of MAPK1 protein]] (PMID 18787115)
- ARRB2 protein promotes the reaction [Alprenolol promotes the reaction [[ADRB1 protein co-treated with EGFR protein] results in increased phosphorylation of MAPK3 protein]] (PMID 18787115)
- CGP 20712A affects the reaction [Alprenolol results in increased activity of ADRB1 protein] (PMID 12761341)
- HBEGF protein inhibits the reaction [Alprenolol promotes the reaction [[ADRB1 protein co-treated with EGFR protein] results in increased phosphorylation of MAPK1 protein]] (PMID 18787115)
- HBEGF protein inhibits the reaction [Alprenolol promotes the reaction [[ADRB1 protein co-treated with EGFR protein] results in increased phosphorylation of MAPK3 protein]] (PMID 18787115)
- HBEGF protein promotes the reaction [Alprenolol promotes the reaction [ADRB1 protein results in increased phosphorylation of EGFR protein]] (PMID 18787115)
- N-(2(R)-2-(hydroxamidocarbonylmethyl)-4-methylpentanoyl)-L-tryptophan methylamide inhibits the reaction [Alprenolol promotes the reaction [[ADRB1 protein co-treated with EGFR protein] results in increased phosphorylation of MAPK1 protein]] (PMID 18787115)
- N-(2(R)-2-(hydroxamidocarbonylmethyl)-4-methylpentanoyl)-L-tryptophan methylamide inhibits the reaction [Alprenolol promotes the reaction [[ADRB1 protein co-treated with EGFR protein] results in increased phosphorylation of MAPK3 protein]] (PMID 18787115)
- N-(2(R)-2-(hydroxamidocarbonylmethyl)-4-methylpentanoyl)-L-tryptophan methylamide inhibits the reaction [Alprenolol promotes the reaction [ADRB1 protein results in increased phosphorylation of EGFR protein]] (PMID 18787115)
- Propranolol inhibits the reaction [Alprenolol promotes the reaction [ADRB1 protein results in increased phosphorylation of EGFR protein]] (PMID 18787115)
- Propranolol inhibits the reaction [Alprenolol promotes the reaction [ADRB1 protein results in increased uptake of EGFR protein]] (PMID 18787115)
- RTKI cpd inhibits the reaction [Alprenolol promotes the reaction [[ADRB1 protein co-treated with EGFR protein] results in increased phosphorylation of MAPK1 protein]] (PMID 18787115)
- RTKI cpd inhibits the reaction [Alprenolol promotes the reaction [[ADRB1 protein co-treated with EGFR protein] results in increased phosphorylation of MAPK3 protein]] (PMID 18787115)
- RTKI cpd inhibits the reaction [Alprenolol promotes the reaction [ADRB1 protein results in increased phosphorylation of EGFR protein]] (PMID 18787115)
- [Alprenolol binds to ADRB2 protein] which results in increased abundance of Cyclic AMP (PMID 17925438)
- [Alprenolol binds to ADRB2 protein] which results in increased phosphorylation of MAPK1 protein (PMID 17925438)
- [Alprenolol binds to ADRB2 protein] which results in increased phosphorylation of MAPK3 protein (PMID 17925438)
- [Alprenolol co-treated with ADRB2 protein] results in increased expression of GNAS protein (PMID 10455254)
- Alprenolol inhibits the reaction [cyanopindolol binds to ADRB2 protein] (PMID 14730417)
- Alprenolol binds to and results in increased activity of ADRB3 protein (PMID 14730417)
- [Alprenolol binds to and results in increased activity of ADRB3 protein] which results in increased abundance of Cyclic AMP (PMID 14730417)
- Alprenolol inhibits the reaction [cyanopindolol binds to ADRB3 protein] (PMID 14730417)
- [Alprenolol co-treated with ARRB1 protein] results in increased expression of MIR125A mRNA (PMID 24334028)
- [Alprenolol co-treated with ARRB1 protein] results in increased expression of MIR125B-1 mRNA (PMID 24334028)
- [Alprenolol co-treated with ARRB1 protein] results in increased expression of MIR150 mRNA (PMID 24334028)
- [Alprenolol co-treated with ARRB1 protein] results in increased expression of MIR214 mRNA (PMID 24334028)
- Alprenolol inhibits the reaction [Hydralazine results in increased expression of REN protein] (PMID 923630)
- Alprenolol inhibits the reaction [SLC22A2 protein results in increased uptake of 4-(4-dimethylaminostyryl)-1-methylpyridinium] (PMID 21599003)

Effects on cell and tissue processes:
- Alprenolol results in decreased regulation of blood pressure, in Cardiovascular System (PMID 6653645, 923630)
- Alprenolol results in decreased regulation of blood pressure, in Blood Vessels (PMID 779590)
